Compound: 3,4-Dihydro-7-methoxy-2-methylene-3-oxo-2H-1,4-benzoxazine-5-carboxylic acid
KEGG compound C11468
Also called: Benzoxazolinate

Properties:
* Formula: C11H9NO5
* Exact mass: 235.0481
* Mol weight: 235.19

Reactions:
* 3,4-Dihydro-7-hydroxy-2-methylene-3-oxo-2H-1,4-benzoxazine-5-carboxylate <=> 3,4-Dihydro-7-methoxy-2-methylene-3-oxo-2H-1,4-benzoxazine-5-carboxylic acid (R11364, EC 2.1.1.-)
* 3,4-Dihydro-7-methoxy-2-methylene-3-oxo-2H-1,4-benzoxazine-5-carboxylic acid <=> 3,4-Dihydro-7-methoxy-2-methylene-3-oxo-2H-1,4-benzoxazine-5-carbonyl-CoA (R11365)

Pathways:
* Biosynthesis of enediyne antibiotics (map01059)
* Metabolic pathways (map01100)
* Biosynthesis of secondary metabolites (map01110)

Modules:
* C-1027 benzoxazolinate moiety biosynthesis, chorismate => benzoxazolinyl-CoA (M00826)

Cross-references:
* CAS: 105897-30-1
* PubChem: 13639
* NIKKAJI: J387.985B
